# mboat4 {ECO:0000312|EMBL:ACB05876.1} (Membrane-bound ghrelin O-acyltransferase mboat4, B1Q006), Danio rerio

Lipid metabolism enzyme curated in SwissLipids (SLP:000001959). Curated reactions: 1.

1. L-seryl-[protein] + octanoyl-CoA => CoA + O-octanoyl-L-seryl-[protein] (RHEA:59965)